MetaCyc pathway: barbaloin biosynthesis

5 reactions in ModelSEED biochemistry, ordered through shared intermediates.

1. rxn21089 | RXN-10734.c | 7 H+ + 8 Malonyl-CoA => H2O + 8 CoA + 8 CO2 + SEK4 | EC 2.3.1.-
2. rxn21090 | RXN-10735.c | 7 H+ + 8 Malonyl-CoA => H2O + 8 CoA + 8 CO2 + SEK4b
3. rxn21098 | RXN-10748.c | Chrysarobin => SEK4
4. rxn21100 | RXN-10753.c | Chrysarobin => SEK4b
5. rxn21101 | RXN-10754.c | Chrysarobin => Aloin

Classes: Polyketide Biosynthesis; Secondary Metabolite Biosynthesis